# Clearance_of_foreign intracellular_DNA
Type: phenotype
Organism: Homo sapiens
Identifier: SIGNOR-PH132

Curated causal relations that act on it:
1. APOBEC3A (DNA dC->dU-editing enzyme APOBEC-3A) up-regulates Clearance_of_foreign intracellular_DNA (phenotype) (indirect).
  Evidence (PMID 29367246; Homo sapiens): The apolipoprotein B mRNA editing enzyme catalytic polypeptide-like 3 (APOBEC3, or A3) family of interferon-inducible cytidine deaminases functions as antiviral restriction factors (reviewed in reference 15). Humans express seven A3 family members: A3A, A3B, A3C, A3D, A3F, A3G, and A3H (16, 17). A3A is notable in that it specifically targets and restricts foreign DNA elements. A3A binds to single-stranded DNA with a high affinity (18), mediates the catabolism of foreign DNA (19), and restricts infection of several DNA viruses, including HPV (20,–24).
2. APOBEC3B (DNA dC->dU-editing enzyme APOBEC-3B) up-regulates Clearance_of_foreign intracellular_DNA (phenotype) (indirect).
  Evidence (PMID 29367246; Homo sapiens): The apolipoprotein B mRNA editing enzyme catalytic polypeptide-like 3 (APOBEC3, or A3) family of interferon-inducible cytidine deaminases functions as antiviral restriction factors (reviewed in reference 15). Humans express seven A3 family members: A3A, A3B, A3C, A3D, A3F, A3G, and A3H (16, 17). A3A is notable in that it specifically targets and restricts foreign DNA elements. A3A binds to single-stranded DNA with a high affinity (18), mediates the catabolism of foreign DNA (19), and restricts infection of several DNA viruses, including HPV (20,–24).
3. APOBEC3C (DNA dC->dU-editing enzyme APOBEC-3C) up-regulates Clearance_of_foreign intracellular_DNA (phenotype) (indirect).
  Evidence (PMID 29367246; Homo sapiens): The apolipoprotein B mRNA editing enzyme catalytic polypeptide-like 3 (APOBEC3, or A3) family of interferon-inducible cytidine deaminases functions as antiviral restriction factors (reviewed in reference 15). Humans express seven A3 family members: A3A, A3B, A3C, A3D, A3F, A3G, and A3H (16, 17). A3A is notable in that it specifically targets and restricts foreign DNA elements. A3A binds to single-stranded DNA with a high affinity (18), mediates the catabolism of foreign DNA (19), and restricts infection of several DNA viruses, including HPV (20,–24).
4. APOBEC3D (DNA dC->dU-editing enzyme APOBEC-3D) up-regulates Clearance_of_foreign intracellular_DNA (phenotype) (indirect).
  Evidence (PMID 29367246; Homo sapiens): The apolipoprotein B mRNA editing enzyme catalytic polypeptide-like 3 (APOBEC3, or A3) family of interferon-inducible cytidine deaminases functions as antiviral restriction factors (reviewed in reference 15). Humans express seven A3 family members: A3A, A3B, A3C, A3D, A3F, A3G, and A3H (16, 17). A3A is notable in that it specifically targets and restricts foreign DNA elements. A3A binds to single-stranded DNA with a high affinity (18), mediates the catabolism of foreign DNA (19), and restricts infection of several DNA viruses, including HPV (20,–24).
5. APOBEC3F (DNA dC->dU-editing enzyme APOBEC-3F) up-regulates Clearance_of_foreign intracellular_DNA (phenotype) (indirect).
  Evidence (PMID 29367246; Homo sapiens): The apolipoprotein B mRNA editing enzyme catalytic polypeptide-like 3 (APOBEC3, or A3) family of interferon-inducible cytidine deaminases functions as antiviral restriction factors (reviewed in reference 15). Humans express seven A3 family members: A3A, A3B, A3C, A3D, A3F, A3G, and A3H (16, 17). A3A is notable in that it specifically targets and restricts foreign DNA elements. A3A binds to single-stranded DNA with a high affinity (18), mediates the catabolism of foreign DNA (19), and restricts infection of several DNA viruses, including HPV (20,–24).
6. APOBEC3G (DNA dC->dU-editing enzyme APOBEC-3G) up-regulates Clearance_of_foreign intracellular_DNA (phenotype) (indirect).
  Evidence (PMID 29367246; Homo sapiens): The apolipoprotein B mRNA editing enzyme catalytic polypeptide-like 3 (APOBEC3, or A3) family of interferon-inducible cytidine deaminases functions as antiviral restriction factors (reviewed in reference 15). Humans express seven A3 family members: A3A, A3B, A3C, A3D, A3F, A3G, and A3H (16, 17). A3A is notable in that it specifically targets and restricts foreign DNA elements. A3A binds to single-stranded DNA with a high affinity (18), mediates the catabolism of foreign DNA (19), and restricts infection of several DNA viruses, including HPV (20,–24).
7. APOBEC3H (DNA dC->dU-editing enzyme APOBEC-3H) up-regulates Clearance_of_foreign intracellular_DNA (phenotype) (indirect).
  Evidence (PMID 29367246; Homo sapiens): The apolipoprotein B mRNA editing enzyme catalytic polypeptide-like 3 (APOBEC3, or A3) family of interferon-inducible cytidine deaminases functions as antiviral restriction factors (reviewed in reference 15). Humans express seven A3 family members: A3A, A3B, A3C, A3D, A3F, A3G, and A3H (16, 17). A3A is notable in that it specifically targets and restricts foreign DNA elements. A3A binds to single-stranded DNA with a high affinity (18), mediates the catabolism of foreign DNA (19), and restricts infection of several DNA viruses, including HPV (20,–24).